Equation: 3,4-dihydroxy-9,10-secoandrosta-1,3,5(10)-triene-9,17-dione + O2 = (1E,2Z)-3-hydroxy-5,9,17-trioxo-4,5:9,10-disecoandrosta-1(10),2-dien-4-oate + H(+)
Left side:
- 3,4-dihydroxy-9,10-secoandrosta-1,3,5(10)-triene-9,17-dione: CHEBI:15896; formula C19H24O4, charge 0; SMILES Cc1ccc(O)c(O)c1CC[C@@H]1C(=O)CC[C@]2(C)C(=O)CC[C@@H]12
- O2 [dioxygen]: CHEBI:15379; formula O2, charge 0; SMILES O=O
Right side:
- (1E,2Z)-3-hydroxy-5,9,17-trioxo-4,5:9,10-disecoandrosta-1(10),2-dien-4-oate: CHEBI:63690; formula C19H23O6, charge -1; SMILES C/C(=C\C=C(/O)C(=O)[O-])C(=O)CC[C@@H]1C(=O)CC[C@]2(C)C(=O)CC[C@@H]12
- H(+) [hydron]: CHEBI:15378; formula H, charge 1; SMILES [H+]
Reaction SMILES (left to right): [H][C@@]12CCC(=O)[C@@]1(C)CCC(=O)[C@@]2([H])CCC1=C(C)C=CC(O)=C1O.O=O>>[H][C@@]12CCC(=O)[C@@]1(C)CCC(=O)[C@@]2([H])CCC(=O)/C(C)=C/C=C(\O)C(=O)[O-].[H+]
Status: approved, chemically balanced.

Enzymes curated in Swiss-Prot (3 proteins, 3 organisms):
- Mycobacterium tuberculosis (strain ATCC 25618 / H37Rv): hsaC (P9WNW7; experimental; PMID:17264217)
- Mycobacterium tuberculosis (strain CDC 1551 / Oshkosh): hsaC (P9WNW6; by similarity)
- Rhodococcus jostii (strain RHA1): hsaC (Q9KWQ5)

Literature: PMID:19300498, PMID:12676694, PMID:17264217

Enzyme classification: EC 1.13.11.25, 3,4-dihydroxy-9,10-secoandrosta-1,3,5(10)-triene-9,17-dione 4,5-dioxygenase
Gene Ontology function: GO:0047071 3,4-dihydroxy-9,10-secoandrosta-1,3,5(10)-triene-9,17-dione 4,5-dioxygenase activity
Cross-references: MetaCyc 1.13.11.25-RXN; KEGG R04597
Rhea entry RHEA:21352.
